Serine
Rattus norvegicus, Comparative Toxicogenomics Database, MeSH D012694

Serine analog results in decreased activity of protein:
- Cs (PMID 19733154)

Interactions in context:
- [LAMC1 protein modified form co-treated with ANGPT1 protein co-treated with Serine] inhibits the reaction [beta-N-methylamino-L-alanine affects the localization of TARDBP protein] (PMID 30476904)
- [LAMC1 protein modified form co-treated with ANGPT1 protein co-treated with Serine] inhibits the reaction [beta-N-methylamino-L-alanine results in decreased expression of SLC1A2 protein] (PMID 30476904)
- [LAMC1 protein modified form co-treated with ANGPT1 protein co-treated with Serine] inhibits the reaction [beta-N-methylamino-L-alanine results in increased expression of APP protein] (PMID 30476904)
- [LAMC1 protein modified form co-treated with ANGPT1 protein co-treated with Serine] inhibits the reaction [beta-N-methylamino-L-alanine results in increased expression of GSK3B protein] (PMID 30476904)
- [LAMC1 protein modified form co-treated with ANGPT1 protein co-treated with Serine] inhibits the reaction [beta-N-methylamino-L-alanine results in increased expression of IL6 protein] (PMID 30476904)
- [LAMC1 protein modified form co-treated with ANGPT1 protein co-treated with Serine] inhibits the reaction [beta-N-methylamino-L-alanine results in increased expression of MAP1LC3B protein] (PMID 30476904)
- [LAMC1 protein modified form co-treated with ANGPT1 protein co-treated with Serine] inhibits the reaction [beta-N-methylamino-L-alanine results in increased phosphorylation of MAPT protein] (PMID 30476904)
- Serine inhibits the reaction [beta-N-methylamino-L-alanine results in increased expression of APP protein] (PMID 30476904)
- Serine inhibits the reaction [beta-N-methylamino-L-alanine results in increased expression of GSK3B protein] (PMID 30476904)
- Serine inhibits the reaction [beta-N-methylamino-L-alanine results in increased expression of IL6 protein] (PMID 30476904)
- Serine inhibits the reaction [beta-N-methylamino-L-alanine results in increased expression of MAP1LC3B protein] (PMID 30476904)
- Serine inhibits the reaction [beta-N-methylamino-L-alanine results in increased phosphorylation of MAPT protein] (PMID 30476904)
- Serine inhibits the reaction [beta-N-methylamino-L-alanine results in decreased expression of SLC1A2 protein] (PMID 30476904)
- SRR protein results in increased abundance of and results in increased secretion of Serine analog (PMID 27387750)
- Serine inhibits the reaction [beta-N-methylamino-L-alanine affects the localization of TARDBP protein] (PMID 30476904)

Effects on cell and tissue processes:
- [Acetaminophen affects amino acid biosynthetic process] which results in decreased abundance of Serine, in Plasma (PMID 32479839)
- [bromobenzene affects amino acid biosynthetic process] which results in increased abundance of Serine, in Plasma (PMID 32479839)
- [Vorinostat affects amino acid biosynthetic process] which results in increased abundance of Serine, in Serum (PMID 28084089)
- [acetosulfame affects amino acid metabolic process] which results in increased abundance of Serine, in Feces (PMID 35588986)
- [Benzo(a)pyrene affects amino acid metabolic process] which results in increased abundance of Serine, in Lung (PMID 36736873)
- [Genistein affects amino acid metabolic process] which results in decreased abundance of Serine, in Plasma (PMID 39954026)
- [LAMC1 protein modified form co-treated with ANGPT1 protein co-treated with Serine] inhibits the reaction [beta-N-methylamino-L-alanine results in decreased cognition] (PMID 30476904)
- Serine inhibits the reaction [beta-N-methylamino-L-alanine results in decreased cognition] (PMID 30476904)
- [LAMC1 protein modified form co-treated with ANGPT1 protein co-treated with Serine] inhibits the reaction [beta-N-methylamino-L-alanine results in increased execution phase of apoptosis], in Spinal Cord Ventral Horn, Motor Neurons (PMID 30476904)
- Serine inhibits the reaction [beta-N-methylamino-L-alanine results in increased execution phase of apoptosis], in Spinal Cord Ventral Horn, Motor Neurons (PMID 30476904)
- [perfluorooctane sulfonic acid results in increased L-serine transport] which results in increased secretion of Serine, in Cerebellar Cortex, Neurons, Cells, Cultured (PMID 33027616)
- [perfluorooctanoic acid results in increased L-serine transport] which results in increased secretion of Serine, in Cerebellar Cortex, Neurons, Cells, Cultured (PMID 33027616)
- [Chlorpyrifos affects metabolic process] which results in decreased abundance of Serine, in Plasma (PMID 32179266)
- [LAMC1 protein modified form co-treated with ANGPT1 protein co-treated with Serine] inhibits the reaction [beta-N-methylamino-L-alanine results in increased microglial cell activation], in Central Nervous System, Microglia (PMID 30476904)
- Serine inhibits the reaction [beta-N-methylamino-L-alanine results in increased microglial cell activation], in Central Nervous System, Microglia (PMID 30476904)
- [LAMC1 protein modified form co-treated with ANGPT1 protein co-treated with Serine] inhibits the reaction [beta-N-methylamino-L-alanine results in decreased mitochondrion organization], in Spinal Cord Ventral Horn, Motor Neurons, Mitochondria (PMID 30476904)
- Serine inhibits the reaction [beta-N-methylamino-L-alanine results in decreased mitochondrion organization], in Spinal Cord Ventral Horn, Motor Neurons, Mitochondria (PMID 30476904)
- [LAMC1 protein modified form co-treated with ANGPT1 protein co-treated with Serine] inhibits the reaction [beta-N-methylamino-L-alanine results in decreased myelin sheath], in Myelin Sheath (PMID 30476904)
- Serine inhibits the reaction [beta-N-methylamino-L-alanine results in decreased myelin sheath], in Myelin Sheath (PMID 30476904)
- [LAMC1 protein modified form co-treated with ANGPT1 protein co-treated with Serine] inhibits the reaction [beta-N-methylamino-L-alanine results in increased neuron projection organization], in Hippocampus, Dendrites (PMID 30476904)
- [LAMC1 protein modified form co-treated with ANGPT1 protein co-treated with Serine] inhibits the reaction [beta-N-methylamino-L-alanine results in increased neuron projection organization], in Motor Cortex, Dendrites (PMID 30476904)
- [LAMC1 protein modified form co-treated with ANGPT1 protein co-treated with Serine] inhibits the reaction [beta-N-methylamino-L-alanine results in increased neuron projection organization], in Spinal Cord, Dendrites (PMID 30476904)
- Serine inhibits the reaction [beta-N-methylamino-L-alanine results in decreased neuron projection organization], in Hippocampus, Dendrites (PMID 30476904)
- Serine inhibits the reaction [beta-N-methylamino-L-alanine results in decreased neuron projection organization], in Motor Cortex, Dendrites (PMID 30476904)
- Serine inhibits the reaction [beta-N-methylamino-L-alanine results in decreased neuron projection organization], in Spinal Cord, Dendrites (PMID 30476904)
- [methylmercuric chloride affects neurotransmitter metabolic process] which affects the abundance of Serine, in Feces (PMID 31918252)
- [LAMC1 protein modified form co-treated with ANGPT1 protein co-treated with Serine] inhibits the reaction [[beta-N-methylamino-L-alanine affects reactive nitrogen species metabolic process] which results in increased abundance of 3-nitrotyrosine], in Central Nervous System, Microglia (PMID 30476904)
- Serine inhibits the reaction [[beta-N-methylamino-L-alanine affects reactive nitrogen species metabolic process] which results in increased abundance of 3-nitrotyrosine], in Spinal Cord (PMID 30476904)
- [LAMC1 protein modified form co-treated with ANGPT1 protein] promotes the reaction [Serine inhibits the reaction [[beta-N-methylamino-L-alanine affects reactive oxygen species metabolic process] which results in increased abundance of Reactive Oxygen Species]], in Central Nervous System, Microglia (PMID 30476904)
- Serine inhibits the reaction [[beta-N-methylamino-L-alanine affects reactive oxygen species metabolic process] which results in increased abundance of Reactive Oxygen Species], in Spinal Cord (PMID 30476904)
- Serine promotes the reaction [[LAMC1 protein modified form co-treated with ANGPT1 protein] inhibits the reaction [[beta-N-methylamino-L-alanine affects reactive oxygen species metabolic process] which results in increased abundance of Reactive Oxygen Species]], in Central Nervous System, Microglia (PMID 30476904)
- Serine analog results in decreased tricarboxylic acid cycle, in Cerebral Cortex (PMID 19733154)
